TNC
Organism: Homo sapiens

Complexes listed under this subunit:
1. TNC, CD40LG [PDB; PDB:6brb]
2. Tenascin-C complex: TNC x3 [ComplexPortal, PDB; PMID 25793574, 4276457, 11731446, 15096637, 18950615, 14755292, 17909022, 16891397, 23658023, 8161529, 12845616; PDB:8fnb, PDB:2rbl, PDB:9r5y]